Organism: Homo sapiens
Source: PhosphoSitePlus regulatory sites

Modified sites with a known effect (6):
- S7 phosphorylation: _MEPAAGsSMEPSAD | function: protein stabilization | PMID 21270107
- S8 phosphorylation: MEPAAGSsMEPSADW | function: protein stabilization; activity, inhibited | PMID 20152798; 21270107
- T8 phosphorylation: MVRRFLVtLRIRRAC | domain P19Arf_N | function: protein stabilization; intracellular localization | process: cell growth, induced; cell adhesion, altered | note: ARF accumulation in the cytoplasm;  mediate both cell spreading and FAK activation; T8-p induces accumulation of the protein both in the cytoplasm and in the nucleus. Cytoplasmic localized ARF is phosphorylated.; T8D mutant localized in cytoplasm | PMID 23308265; 25723571; 29728595
- R138 methylation: RAAAGGTrGSNHARI | domain Ank_2 | process: cell growth, induced; apoptosis, inhibited | PMID 28120917
- S140 phosphorylation: AAGGTRGsNHARIDA | domain Ank_2 | function: protein stabilization; molecular association, regulation | process: cell growth, inhibited; apoptosis, induced | protein binding: CDK4 (induced) | PMID 21270107; 28120917
- S152 phosphorylation: IDAAEGPsDIPD___ | function: protein stabilization; molecular association, regulation | protein binding: CDK4 (induced) | PMID 21270107

Protein: CDKN2A (cyclin dependent kinase inhibitor 2A)
Protein type: Cell cycle regulation; Nucleolus; Tumor suppressor
UniProt: P42771
